Relations of Homo sapiens BPNT1 in KEGG, through Pathway Commons
The pairs below are inferred automatically from reactions and complexes. Any citations are for those, not for the pair itself.

BPNT1 catalyses a step that precedes the step catalysed by SULT2A1.